# CmbR regulon

Organism: Streptococcus gordonii str. Challis substr. CH1
Source: RegPrecise 3
Regulator type: Transcription factor
Regulation mode: repressor (activator)
Size: 10 genes in 5 operons
Method: comparative genomics reconstruction; positions are relative to the first gene's start codon

Regulated operons:
Operon tcyB-tcyC
  Sites: GTCATAAAATTTGCTTATACC at -170 (score 4.7); TTGATAAATAATTTATACTGT at -148 (score 4.3)
  tcyB (SGO_0578): Cystine ABC transporter, permease protein
  tcyC (SGO_0579): Cystine ABC transporter, ATP-binding protein
Operon str1582-str1581-str1580-str1579
  Sites: CTTATAAATTTTTTCTATCAG at -139 (score 5.2); CCGATAAAATATACATATTAT at -117 (score 4.9)
  str1582 (SGO_0985): Predicted polar amino acid ABC transporter, permease protein 1
  str1581 (SGO_0984): Predicted polar amino acid ABC transporter, permease protein 2
  str1580 (SGO_0983): Predicted polar amino acid ABC transporter, ATP-binding protein
  str1579 (SGO_0982): Predicted polar amino acid ABC transporter, substrate-binding protein
Operon metE-metF
  Site: GTTATAGTTTTTGATTATACC at -182 (score 4.2)
  metE (SGO_0310): 5-methyltetrahydropteroyltriglutamate--homocysteine methyltransferase (EC 2.1.1.14)
  metF (SGO_0311): 5,10-methylenetetrahydrofolate reductase (EC 1.5.1.20)
Operon yvdE
  Site: TTGATAAAAAATTTTTATAAG at -97 (score 5.5)
  yvdE (SGO_0167): Predicted glutamine amidotransferase, class I
Operon gshT
  Site: GCAATAAATAAAATTTATACC at -85 (score 4.7)
  gshT (SGO_0457): Predicted glutathione ABC transporter, substrate-binding protein

Biological process: Cysteine metabolism
Effector: O-acetyl-L-serine
Regulator family: LysR
Regulator locus tag: SGO_1088
Regulog: CmbR - Streptococcaceae
